Pathway: lipoprotein biosynthesis (diacylglyceryl transfer)
Organism: Methylibium petroleiphilum (strain ATCC BAA-1232 / LMG 22953 / PM1)

Class: Protein modification

Member: Phosphatidylglycerol--prolipoprotein diacylglyceryl transferase, gene lgt (Mpe_A1389), UniProt A2SFL2, EC 2.5.1.145
  L-cysteinyl-[prolipoprotein] + a 1,2-diacyl-sn-glycero-3-phospho-(1'-sn-glycerol) = an S-1,2-diacyl-sn-glyceryl-L-cysteinyl-[prolipoprotein] + sn-glycerol 1-phosphate + H(+) [RHEA:56712]
  Location: Cell inner membrane; Multi-pass membrane protein
  Evidence for the pathway: by sequence model
